MNXR111384: reaction in the MetaNetX namespace

Reaction: NADH (MNXM10) + 9H-fluoren-9-one (MNXM1717) + H(+) (MNXM1) + O2 (MNXM735438) = 1-Hydro-1,1a-dihydroxy-9-fluorenone (MNXM730910) + NAD(+) (MNXM8)
Mass and charge balanced.
Compounds:
- NADH (MNXM10; chebi:57945), C21H27N7O14P2, charge -2, SMILES NC(=O)C1=CN([C@@H]2O[C@H](COP(=O)([O-])OP(=O)([O-])OC[C@H]3O[C@@H](N4C=NC5=C4N=CN=C5N)[C@H](O)[C@@H]3O)[C@@H](O)[C@H]2O)C=CC1
- 9H-fluoren-9-one (MNXM1717; chebi:17922), C13H8O, charge 0, SMILES O=C1C2=CC=CC=C2C2=C1C=CC=C2
- H(+) (MNXM1; mnx:PROTON), H, charge 1, SMILES [H+]
- O2 (MNXM735438; chebi:15379), O2, charge 0, SMILES O=O
- 1-Hydro-1,1a-dihydroxy-9-fluorenone (MNXM730910; chebi:80405), C13H10O3, charge 0, SMILES O=C1C2=CC=CC=C2C2=CC=C[C@@H](O)[C@]12O
- NAD(+) (MNXM8; chebi:57540), C21H26N7O14P2, charge -1, SMILES NC(=O)C1=CC=C[N+]([C@@H]2O[C@H](COP(=O)([O-])OP(=O)([O-])OC[C@H]3O[C@@H](N4C=NC5=C4N=CN=C5N)[C@H](O)[C@@H]3O)[C@@H](O)[C@H]2O)=C1
EC numbers: 1.14.12.-

The same reaction in each source database:
- KEGG R07799: Fluoren-9-one + Oxygen + H+ + NADH <=> 1-Hydro-1,1a-dihydroxy-9-fluorenone + NAD+
- MetaCyc RXN-2501: H+ + 9-fluorenone + dioxygen + NADH => 1,10-dihydro-1,10-dihydroxyfluoren-9-one + NAD+
- ModelSEED rxn39863: NADH + O2 + H+ + 9-Fluorenone = NAD + 1-Hydro-1,1a-dihydroxy-9-fluorenone
